Pathway: GMP biosynthesis
Organism: Helicobacter pylori (strain Shi470)

Class: Purine metabolism

Sub-pathway: GMP from XMP (L-Gln route)
Step 1 of 1: GMP synthase [glutamine-hydrolyzing], gene guaA (HPSH_05360), UniProt B2UUF1, EC 6.3.5.2
  XMP + L-glutamine + ATP + H2O = GMP + L-glutamate + AMP + diphosphate + 2 H(+) [RHEA:11680]
  Function: Catalyzes the synthesis of GMP from XMP.
  Evidence for the pathway: by sequence model
